Reaction: a monoglyceride + H2O = a fatty acid + glycerol
Not balanced or not checked.
Compounds:
- a monoglyceride (MNXM162272; metacycM:Monoacylglycerols)
- H2O (WATER; mnx:WATER), H2O, charge 0, SMILES [H]O[H]
- a fatty acid (MNXM739618; metacycM:Fatty-Acids), CO2*, charge -1, SMILES [*]C(=O)[O-]
- glycerol (MNXM89612; chebi:17754), C3H8O3, charge 0, SMILES OCC(O)CO

The same reaction in each source database:
- MetaCyc: a monoglyceride + H2O => glycerol + a fatty acid + H+

Names: hormone-sensitive lipase
EC numbers: 3.1.1.79 (hormone-sensitive lipase)
Source identifiers: MetaCyc RXN-19280
MetaNetX MNXR164255
